Ortholog: N-acetyllactosaminide alpha-2,3-sialyltransferase
KEGG ortholog K00785
Symbol: lst
EC: 2.4.3.6

Functional classification
- KEGG Orthology (KO) > Brite Hierarchies > Protein families: metabolism > Glycosyltransferases
- Enzymes > 2. Transferases > 2.4  Glycosyltransferases > 2.4.3  Sialyltransferases > 2.4.3.6  N-acetyllactosaminide alpha-2,3-sialyltransferase
- Glycosyltransferases > Terminal extension > Bacterial sialyltransferase

Cross-references
- CAZy: GT52

References
- Gilbert M et al. Cloning of the lipooligosaccharide alpha-2,3-sialyltransferase from the bacterial pathogens Neisseria meningitidis and Neisseria gonorrhoeae. J Biol Chem 271:28271-6 (1996) PMID:8910446
